MNXR155287: reaction in the MetaNetX namespace

Reaction: CDP-1,2-dihexadecanoylglycerol + Sn-glycerol-3-phosphate = Phosphatidylglycerophosphate dihexadecanoyl + CMP
Not balanced or not checked.
Compounds:
- CDP-1,2-dihexadecanoylglycerol (MNXM1092681; biggM:cdpdhexdecglc)
- Sn-glycerol-3-phosphate (MNXM1094126; biggM:sng3p)
- Phosphatidylglycerophosphate dihexadecanoyl (MNXM1093958; biggM:pgpdihexdec)
- CMP (MNXM1103302; chebi:60377), C9H12N3O8P, charge -2, SMILES NC1=NC(=O)N([C@@H]2O[C@H](COP(=O)([O-])[O-])[C@@H](O)[C@H]2O)C=C1

The same reaction in each source database:
- BiGG CHPHD: CMP C9H12N3O8P + Phosphatidylglycerophosphate dihexadecanoyl = Sn-glycerol-3-phosphate + CDP-1,2-dihexadecanoylglycerol
